Pathway figure: Druggable Metabolic Vulnerabilities Are Exposed and Masked during Progression to Castration Resistant Prostate Cancer
Paper: Druggable Metabolic Vulnerabilities Are Exposed and Masked during Progression to Castration Resistant Prostate Cancer. Stephen Y. C. Choi, et al. Biomolecules. 2022 Nov;12(11):1590. PMC9687810, F1

Caption: Metabolic reprogramming involved in PCa progression to CRPC. Alterations in Zinc-driven metabolism and AR pathway are observed as prostate cancer progresses to CRPC. Mechanisms of androgen resistance include AR promiscuity, amplification, gain of function and alternative splicing (Created with BioRender.com). T—testosterone; E—estrogen; P—progesterone; G—glucocorticoids.
